Pathway figure: Classic Signaling Pathways in Alveolar Injury and Repair Involved in Sepsis-Induced ALI/ARDS: New Research Progress and Prospect
Paper: Classic Signaling Pathways in Alveolar Injury and Repair Involved in Sepsis-Induced ALI/ARDS: New Research Progress and Prospect. Wenli Li, et al. Dis Markers. 2022;2022:6362344. PMC9206211, F2
Candidate Homo sapiens genes, from OCR of the figure and alias matching: STAT3, JAK2, ARG1, MTOR, FGF21, SIRT1, MSC
Candidate Mus musculus genes, from OCR of the figure and alias matching: Stat3, Jak2, Mtor, Fgf21, Sirt1, Msc

Caption: Regulation of five signaling pathways on alveolar injury and repair during sepsis-induced ALI/ARDS. The activation of STAT3 can enhance the effect of proinflammatory macrophages (M1) on cytokine storm. The activation of STAT3 can also activate Treg cells to increase the secretion of IL-10 to promote the proliferation and differentiation of AT2 cells (lung regeneration) during the alveolar injury and repair. NF-κB pathway recruits M1 to produce cytokine (TNF-α, IL-6), which promote the cytokine storm and the development of ALI/ARDS. Inhibition of MAPK signaling pathway by dual-specificity phosphatase (DUSP) can inhibit inflammatory response in ALI/ARDS. The mTOR signaling pathway and Notch signaling pathway can promote M1 to produce cytokine to aggravate the inflammation of ALI/ARDS. FGF21 increases the incidence of ALI/ARDS by regulating glucose and lipid metabolism through the mTOR signaling pathway. MSC exosomes can inhibit ALI/ARDS by inducing autophagy and pulmonary regeneration. The Notch signaling pathway can also promote Dcreg cells to produce IL-10 to inhibit ALI/ARDS. DHMEQ: dehydroxymethylepoxyquinomicin; M1: proinflammatory macrophages; M2: anti-inflammatory macrophages; DUSP: dual-specificity phosphatase; BRL: BRL-44408 maleate; FGF21: fibroblast growth factor 21; Arg-1: Arginase-1; Treg cell: regulatory T cell; SIRT1: Sirtuins1; DCregs: regulatory dendritic cells.
